The Channel-forming Colicin V (Colicin V) Family (TC 1.C.31)
============================================================

Transporter Classification Database family. Class 1: Channels/Pores; subclass 1.C: Pore-Forming Toxins (Proteins and Peptides). Superfamily: V Bacterial Bacteriocin (BB) Superfamily. 4 transport systems.

1.C.31.1.1  Colicin (Microcin) V precursor (CeaV or MccV) of 103 aas and one N-terminal TMS. MccV shows activity against pathogenic coliforms, especially E. coli O1K1H7 involved in avian colibacillosis (Boubezari et al. 2018).
  Example: CeaV of E. coli [Bacteria]
  Substrates: ion, molecule
  Protein: cvaC (P22522) - Colicin-V - Escherichia coli - 1 TMS - Secreted
  PMIDs: 2249654, 9743528, 7952189, 8204625

1.C.31.1.2  Channel-forming Colicin L precursor (Microcin L; MclC) of 105 aas and one TMS (Sablé et al. 2003) .
  Example: Colicin L of E. coli (Q841V4) [Enteric bacteria]
  Substrates: ion, molecule
  Protein: Q841V4 - Microcin L - Escherichia coli - 1 TMS - Secreted
  PMIDs: 12897830, 14742202

1.C.31.1.3  Microsin M (McmA; 92 aas)
  Example: McmA of E. coli (Q83TS1) [Enteric bacteria]
  Substrates: ion, molecule
  Protein: Q83TS1 - McmA protein - Escherichia coli - 1 TMS - Secreted
  PMIDs: 12949180, 15292145

1.C.31.2.1  Uncharacterized protein of 58 aas and 1 TMS.
  Example: UP of Clostridium botulinum
  Protein: A7GJP5 - Uncharacterized protein - Clostridium botulinum (strain Langeland / NCTC 10281 / Type F) - 1 TMS